Progesterone
Artiodactyla, Comparative Toxicogenomics Database, MeSH D011374

Progesterone results in increased expression of:
- HSD11B1, PTGS2 (PMID 22205698)
